ZNF592 (Homo sapiens): relations recorded in PhosphoSitePlus

ZNF592 has its phosphorylation controlled by CDKL5 [PMID 34605059].